LDB3 (LIM domain binding 3)
Signalling relations curated in SPIKE. Organism: Homo sapiens.

Interacts with: ACTN2 (IP) [PMID 16713569]; CPSF6 (IP) [PMID 16713569]